Rnf4 (ring finger protein 4)
Rattus norvegicus, UbiBrowser, known E3 ligase substrates

E3 family: RING

Substrates (1):
- Rnf4 (ring finger protein 4): PMID 22199232
